PRR15L (Homo sapiens): relations recorded in Comparative Toxicogenomics Database
This database curates links between chemicals and genes. Its gene-to-gene pairs are inferred by rule, often only because both genes are linked to the same chemical, so the cited papers may not show a direct effect.

PRR15L has its expression controlled by PPARA [PMID 19710929]; TGFB1 [PMID 30165855].
PRR15L is affected by 17beta-estradiol [PMID 20660070, 23019147, 30165855, 31614463]; 2,3,7,8-tetrachlorodibenzodioxine [PMID 29704546, 33387578]; 4,4'-sulfonyldiphenol [PMID 33476716]; CGP 52608 [PMID 28238834]; N(alpha)-methyl-L-tryptophan [PMID 31054353]; N-Nitrosopyrrolidine [PMID 32234424]; aflatoxin B1 [PMID 22100608, 27153756, 30157460, 32234424]; benzo[a]pyrene [PMID 22228805, 22316170, 26238291, 27901495, 32234424]; bisphenol A [PMID 25181051, 32387340]; bisphenol F [PMID 31601247]; butanal [PMID 26079696]; cisplatin [PMID 27392435]; copper(II) sulfate [PMID 19549813]; fulvestrant [PMID 31601247]; hydrogen peroxide [PMID 20044591]; leflunomide [PMID 28988120]; nickel atom [PMID 24768652, 25583101]; paraquat [PMID 35182771]; pentanal [PMID 26079696]; pirinixic acid [PMID 19710929]; poly(ethylene glycol) [PMID 24888373]; progesterone [PMID 20660070]; silicon dioxide [PMID 25895662]; urethane [PMID 28818685]; valproic acid [PMID 25979313, 29154799].
PRR15L is affected by zoledronic acid [PMID 24714768].
PRR15L is in a complex with RORA.